Organism: Arabidopsis thaliana
Source: ATRM (Arabidopsis Transcriptional Regulatory Map)

Activated targets (1):
- PR1 (AT2G14610), pathogenesis-related protein 1: PMID 17172357

Repressed targets (1):
- PDF1.2 (AT5G44420), plant defensin 1.2: PMID 17397508

Regulon: OBF5 regulon
Regulator gene: AT5G06960, OCS-element binding factor 5
